Aromatic Compounds Degradation, B Ketoadipate pathway in Pseudomonas putida KT2440
Subsystem of iJN1463, a genome-scale metabolic model of Pseudomonas putida KT2440. It holds 26 reactions and 32 genes.

1. Feruloyl coenzyme A synthetase  AMP forming, EC 6.2.1.12
   3,4-Dihydroxy-trans-cinnamate + ATP + Coenzyme A => AMP + Caffeoyl-CoA + Diphosphate  (cytosol)
   Genes: fcs

2. Enoyl CoA hydratasealdolase
   Caffeoyl-CoA + H2O => 3,4-dihydroxybenzaldehyde + Acetyl-CoA  (cytosol)
   Genes: PP_3358

3. Vanillin NAD oxidoreductase  34dhbald
   3,4-dihydroxybenzaldehyde + H2O + Nicotinamide adenine dinucleotide => 3,4-Dihydroxybenzoate + 2 H+ + Nicotinamide adenine dinucleotide - reduced  (cytosol)
   Genes: vdh

4. Protocatechuate 3 4 dioxygenase, EC 1.13.11.3
   3,4-Dihydroxybenzoate + O2 => Cis,cis-Butadiene-1,2,4-tricarboxylate + 2 H+  (cytosol)
   Genes: pcaG and pcaH

5. 3 carboxy cis cis muconate cycloisomerase, EC 5.5.1.2
   Cis,cis-Butadiene-1,2,4-tricarboxylate + H+ => 4-Carboxymuconolactone  (cytosol)
   Genes: pcaB

6. 4-CARBOXYMUCONOLACTONE-DECARBOXYLASE-RXN, EC 4.1.1.44
   4-Carboxymuconolactone + H+ => 5-Oxo-4,5-dihydrofuran-2-acetate + CO2  (cytosol)
   Genes: pcaC or PP_3648

7. Mucolactone isomerase, EC 5.3.3.4
   Mucolactone <=> 5-Oxo-4,5-dihydrofuran-2-acetate  (cytosol)
   Genes: catC

8. 3-oxoadipate enol-lactone hydrolase, EC 3.1.1.24
   5-Oxo-4,5-dihydrofuran-2-acetate + H2O => 3-Oxoadipate + H+  (cytosol)
   Genes: pcaD

9. 3-oxoadipate CoA-transferase, EC 2.8.3.6
   3-Oxoadipate + Succinyl-CoA => 3-Oxoadipyl-CoA + Succinate  (cytosol)
   Genes: pcaI and pcaJ

10. 3-oxoadipyl-CoA thiolase, EC 2.3.1.16, 2.3.1.174
   Coenzyme A + 3-Oxoadipyl-CoA => Acetyl-CoA + Succinyl-CoA  (cytosol)
   Genes: paaJ or pcaF-I

11. Dehydroshikimate dehydratase, EC 4.2.1.118
   3-Dehydroshikimate => 3,4-Dihydroxybenzoate + H2O  (cytosol)
   Genes: quiC

12. Quinate dehydrogenase  pyrroloquinoline quinone, EC 1.1.99.25, 1.1.5.8
   Pyrroloquinoline-quinone + Quinate => 3-Dehydroquinate + Reduced pyrroloquinoline-quinone  (cytosol)
   Genes: quiA

13. Benzoate 1,2-dioxygenase, EC 1.14.12.10
   Benzoate + H+ + Nicotinamide adenine dinucleotide - reduced + O2 => Cis-1,2-Dihydroxycyclohexa-3,5-diene-1-carboxylate + Nicotinamide adenine dinucleotide  (cytosol)
   Genes: (pWW0_102 and pWW0_101 and pWW0_100) or (benA and benB and benC)

14. 1,2-dihydrodihydroxybenzoate dehydrogenase, EC 1.3.1.25
   Cis-1,2-Dihydroxycyclohexa-3,5-diene-1-carboxylate + Nicotinamide adenine dinucleotide => Catechol + CO2 + Nicotinamide adenine dinucleotide - reduced  (cytosol)
   Genes: benD or pWW0_099

15. Catechol 1,2-dioxygenase;, EC 1.13.11.1
   Catechol + O2 => Cis,cis-Muconate + 2 H+  (cytosol)
   Genes: catA-II or catA-I

16. Muconate cycloisomerase, EC 5.5.1.1
   Cis,cis-Muconate + H+ <=> Mucolactone  (cytosol)
   Genes: catB

17. Coniferyl alcohol dehydrogenase
   Coniferol + Nicotinamide adenine dinucleotide => Coniferyl aldehyde + H+ + Nicotinamide adenine dinucleotide - reduced  (cytosol)
   Genes: calA

18. Coniferyl aldehyde dehydrogenase, EC 1.2.1.68
   Coniferyl aldehyde + H2O + Nicotinamide adenine dinucleotide => Ferulate + 2 H+ + Nicotinamide adenine dinucleotide - reduced  (cytosol)
   Genes: calB

19. Feruloyl coenzyme A synthetase  AMP forming, EC 6.2.1.12, 6.2.1.34
   ATP + Coenzyme A + Ferulate => AMP + Feruloyl-CoA + Diphosphate  (cytosol)
   Genes: fcs

20. Enoyl coa hydratasealdolase, EC 4.1.2.41
   Feruloyl-CoA + H2O => Acetyl-CoA + Vanillin  (cytosol)
   Genes: PP_3358

21. VanillinNAD oxidoreductase, EC 1.2.1.67
   H2O + Nicotinamide adenine dinucleotide + Vanillin => 2 H+ + Nicotinamide adenine dinucleotide - reduced + Vanillate  (cytosol)
   Genes: vdh

22. Vanillateoxygen oxidoreductase  demethylating, EC 1.14.13.82
   H+ + Nicotinamide adenine dinucleotide - reduced + O2 + Vanillate => 3,4-Dihydroxybenzoate + Formaldehyde + H2O + Nicotinamide adenine dinucleotide  (cytosol)
   Genes: vanA and vanB

23. 4-Coumarate:Coa Ligase (AMP-Forming), EC 6.2.1.12
   Trans 4 Hydroxycinnamate + ATP + Coenzyme A => AMP + P coumaroyl CoA C30H38N7O18P3S1 + Diphosphate  (cytosol)
   Genes: fcs

24. Enoyl CoA hydratasealdolase
   P coumaroyl CoA C30H38N7O18P3S1 + H2O => 4-Hydroxybenzaldehyde + Acetyl-CoA  (cytosol)
   Genes: PP_3358

25. 4-hydroxybenzaldehyde dehydrogenase, EC 1.2.1.64, 1.2.1.28
   4-Hydroxybenzaldehyde + H2O + Nicotinamide adenine dinucleotide => 4-Hydroxybenzoate + 2 H+ + Nicotinamide adenine dinucleotide - reduced  (cytosol)
   Genes: vdh

26. 4 hydroxybenzoate NADPHoxygen oxidoreductase  3 hydroxylating, EC 1.14.13.33, 1.14.13.2
   4-Hydroxybenzoate + H+ + Nicotinamide adenine dinucleotide phosphate - reduced + O2 => 3,4-Dihydroxybenzoate + H2O + Nicotinamide adenine dinucleotide phosphate  (cytosol)
   Genes: pobA